POU2F1: innate immunity interactions
Curated in InnateDB. Organism: Homo sapiens.

CCND1 physically interacts with POU2F1 (physical interaction; CCND1 dna). electrophoretic mobility supershift assay, megakaryocytic leukemia cell line, PMID 14645506; affinity chromatography technology, megakaryocytic leukemia cell line, PMID 14645506
CFTR interacts with POU2F1 (physical association). electrophoretic mobility supershift assay, epithelial cell, colorectal adenocarcinoma cell line, PMID 17696881
CSF2 interacts with POU2F1 (physical association; CSF2 dna). chromatin immunoprecipitation assay, T cell, T-lymphocyte cell line, PMID 16498406
CXCR5 interacts with POU2F1 (physical association; CXCR5 dna). electrophoretic mobility shift assay, myeloblast, promyelocytic leukemia cell line, PMID 14993281
IL2 interacts with POU2F1 (physical association; IL2 dna). unspecified method, PMID 3260003; unspecified method, PMID 8473495; unspecified method, PMID 8660843; chromatin immunoprecipitation assay, T cell, T-lymphocyte cell line, PMID 16498406
IRF3 interacts with POU2F1 (physical association). electrophoretic mobility shift assay, epithelial cell, cervical cancer cell line, PMID 11724783
PBX1 interacts with POU2F1 (physical association). pull down, PMID 15138251
PKNOX1 interacts with POU2F1 (physical association). pull down, PMID 15138251
POU2F1 interacts with IL3 (physical association; IL3 dna). unspecified method, PMID 9047239; chromatin immunoprecipitation assay, T cell, T-lymphocyte cell line, PMID 16498406
POU2F1 interacts with IL5 (physical association; IL5 dna). unspecified method, PMID 10491186; electrophoretic mobility supershift assay, T cell, acute lymphoblastic leukemia cell, PMID 12354764
POU2F1 interacts with LYN (physical association). electrophoretic mobility shift assay, PMID 1508184; unspecified method, PMID 1508184
POU2F1 physically interacts with Stat5a (physical interaction). coimmunoprecipitation, kidney cell line, PMID 14645506
STAT5A physically interacts with POU2F1 (physical interaction). coimmunoprecipitation, megakaryocytic leukemia cell line, PMID 14645506; gst pull down, megakaryocytic leukemia cell line, PMID 14645506
STAT5B physically interacts with POU2F1 (physical interaction). gst pull down, megakaryocytic leukemia cell line, PMID 14645506